Organism: Listeria monocytogenes serovar 1/2a (strain ATCC BAA-679 / EGD-e)

Member: Probable tRNA sulfurtransferase, gene thiI (lmo1592), UniProt Q8Y6U0, EC 2.8.1.4
  [ThiI sulfur-carrier protein]-S-sulfanyl-L-cysteine + a uridine in tRNA + 2 reduced [2Fe-2S]-[ferredoxin] + ATP + H(+) = [ThiI sulfur-carrier protein]-L-cysteine + a 4-thiouridine in tRNA + 2 oxidized [2Fe-2S]-[ferredoxin] + AMP + diphosphate [RHEA:24176]
  [ThiS sulfur-carrier protein]-C-terminal Gly-Gly-AMP + S-sulfanyl-L-cysteinyl-[cysteine desulfurase] + AH2 = [ThiS sulfur-carrier protein]-C-terminal-Gly-aminoethanethioate + L-cysteinyl-[cysteine desulfurase] + A + AMP + 2 H(+) [RHEA:43340]
  Location: Cytoplasm
  Function: Catalyzes the ATP-dependent transfer of a sulfur to tRNA to produce 4-thiouridine in position 8 of tRNAs, which functions as a near-UV photosensor. Also catalyzes the transfer of sulfur to the sulfur carrier protein ThiS, forming ThiS-thiocarboxylate. This is a step in the synthesis of thiazole, in the thiamine biosynthesis pathway. The sulfur is donated as persulfide by IscS.
  Evidence for the pathway: by sequence model

Sub-pathway: 4-methyl-5-(2-phosphoethyl)-thiazole from 5-(2-hydroxyethyl)-4-methylthiazole
Step 1 of 1: Hydroxyethylthiazole kinase, gene thiM (lmo0316), UniProt Q8YA46, EC 2.7.1.50
  5-(2-hydroxyethyl)-4-methylthiazole + ATP = 4-methyl-5-(2-phosphooxyethyl)-thiazole + ADP + H(+) [RHEA:24212]
  Cofactors: Mg(2+)
  Function: Catalyzes the phosphorylation of the hydroxyl group of 4-methyl-5-beta-hydroxyethylthiazole (THZ).
  Evidence for the pathway: by sequence model

Sub-pathway: thiamine phosphate from 4-amino-2-methyl-5-diphosphomethylpyrimidine and 4-methyl-5-(2-phosphoethyl)-thiazole
Step 1 of 1: Thiamine-phosphate synthase, gene thiE (lmo0318), UniProt Q8YA44, EC 2.5.1.3
  2-[(2R,5Z)-2-carboxy-4-methylthiazol-5(2H)-ylidene]ethyl phosphate + 4-amino-2-methyl-5-(diphosphooxymethyl)pyrimidine + 2 H(+) = thiamine phosphate + CO2 + diphosphate [RHEA:47844]
  2-(2-carboxy-4-methylthiazol-5-yl)ethyl phosphate + 4-amino-2-methyl-5-(diphosphooxymethyl)pyrimidine + 2 H(+) = thiamine phosphate + CO2 + diphosphate [RHEA:47848]
  4-methyl-5-(2-phosphooxyethyl)-thiazole + 4-amino-2-methyl-5-(diphosphooxymethyl)pyrimidine + H(+) = thiamine phosphate + diphosphate [RHEA:22328]
  Cofactors: Mg(2+)
  Function: Condenses 4-methyl-5-(beta-hydroxyethyl)thiazole monophosphate (THZ-P) and 2-methyl-4-amino-5-hydroxymethyl pyrimidine pyrophosphate (HMP-PP) to form thiamine monophosphate (TMP).
  Evidence for the pathway: by sequence model

Pathway: thiamine diphosphate biosynthesis (cofactor biosynthesis) in Listeria monocytogenes serovar 1/2a (strain ATCC BAA-679 / EGD-e).
